Teichoic acid biosynthesis in Streptomyces coelicolor A3(2)
Subsystem of Sco-GEM, a genome-scale metabolic model of Streptomyces coelicolor A3(2). It holds 2 reactions and 1 gene.
The model file names no subsystems; reactions are grouped by the subsystem or pathway that their identifiers have in BiGG, VMH, KEGG or MetaCyc, so a group may be only a fragment of its pathway.

- CTP + Glycerol 3-phosphate + H+ ⇌ CDPglycerol + Diphosphate in the cytoplasm. glycerol-3-phosphate cytidylyltransferase (EC 2.7.7.39), no gene assigned. Rhea 13364; KEGG R00856; MetaNetX MNXR99872.
- all-trans-Hexaprenyl diphosphate + Isopentenyl diphosphate → all-trans-Heptaprenyl diphosphate + Diphosphate in the cytoplasm. trans-hexaprenyltranstransferase (EC 2.5.1.-), encoded by SCD20.01 [SCO4583]. Rhea 20839; KEGG R05612; MetaNetX MNXR100621.